Organism: Nautilia profundicola (strain ATCC BAA-1463 / DSM 18972 / AmH)

Sub-pathway: isopentenyl diphosphate from 1-deoxy-D-xylulose 5-phosphate
Step 1 of 6: 1-deoxy-D-xylulose 5-phosphate reductoisomerase, gene dxr (NAMH_0236), UniProt B9L7Q2, EC 1.1.1.267
  1-deoxy-D-xylulose 5-phosphate + NADPH + H(+) => 2-C-methyl-D-erythritol 4-phosphate + NADP(+) [RHEA:13717]
  Cofactors: Mg(2+), Mn(2+)
  Evidence for the pathway: by sequence model
Step 5 of 6: 4-hydroxy-3-methylbut-2-en-1-yl diphosphate synthase (flavodoxin), gene ispG (NAMH_1086), UniProt B9LA27, EC 1.17.7.3
  (2E)-4-hydroxy-3-methylbut-2-enyl diphosphate + oxidized [flavodoxin] + H2O + 2 H(+) = 2-C-methyl-D-erythritol 2,4-cyclic diphosphate + reduced [flavodoxin] [RHEA:43604]
  Cofactors: [4Fe-4S] cluster
  Evidence for the pathway: by sequence model
Step 6 of 6: 4-hydroxy-3-methylbut-2-enyl diphosphate reductase, gene ispH (NAMH_0910), UniProt B9L9K5, EC 1.17.7.4
  isopentenyl diphosphate + 2 oxidized [2Fe-2S]-[ferredoxin] + H2O = (2E)-4-hydroxy-3-methylbut-2-enyl diphosphate + 2 reduced [2Fe-2S]-[ferredoxin] + 2 H(+) [RHEA:24488]
  dimethylallyl diphosphate + 2 oxidized [2Fe-2S]-[ferredoxin] + H2O = (2E)-4-hydroxy-3-methylbut-2-enyl diphosphate + 2 reduced [2Fe-2S]-[ferredoxin] + 2 H(+) [RHEA:24825]
  Cofactors: [4Fe-4S] cluster
  Function: Catalyzes the conversion of 1-hydroxy-2-methyl-2-(E)-butenyl 4-diphosphate (HMBPP) into a mixture of isopentenyl diphosphate (IPP) and dimethylallyl diphosphate (DMAPP). Acts in the terminal step of the DOXP/MEP pathway for isoprenoid precursor biosynthesis.
  Evidence for the pathway: by sequence model

Pathway: isopentenyl diphosphate biosynthesis via DXP pathway (isoprenoid biosynthesis) in Nautilia profundicola (strain ATCC BAA-1463 / DSM 18972 / AmH).
